Thiamine diphosphate biosynthesis in Aspergillus parasiticus

Class: Cofactor biosynthesis

Member: 4-amino-5-hydroxymethyl-2-methylpyrimidine phosphate synthase, gene nmt1, UniProt P42882, EC 2.-.-.-
  N(6)-(pyridoxal phosphate)-L-lysyl-[4-amino-5-hydroxymethyl-2-methylpyrimidine phosphate synthase] + L-histidyl-[4-amino-5-hydroxymethyl-2-methylpyrimidine phosphate synthase] + 2 Fe(3+) + 4 H2O => L-lysyl-[4-amino-5-hydroxymethyl-2-methylpyrimidine phosphate synthase] + (2S)-2-amino-5-hydroxy-4-oxopentanoyl-[4-amino-5-hydroxymethyl-2-methylpyrimidine phosphate synthase] + 4-amino-2-methyl-5-(phosphooxymethyl)pyrimidine + 3-oxopropanoate + 2 Fe(2+) + 2 H(+) [RHEA:65756]
  Cofactors: Fe cation
  Evidence for the pathway: curator inference (PMID:7711083)
